Trk receptor signaling mediated by PI3K and PLC-gamma
Signed pathway graph from NCI-PID. Organism: Homo sapiens.

- PLCG1 activates or gives rise to (+) DAG; CAMK4; CaMKIIA; CREB1
- PLCG1 activates transcription of (+) EGR1
- PLCG1 promotes (+) regulation of long-term neuronal synaptic plasticity (process)
- PI-4-5-P2 activates or gives rise to (+) PI-3-4-5-P3; IP3; DAG
- DAG activates or gives rise to (+) TRPC3; PKC delta
- IP3 activates or gives rise to (+) Ca2+
- RAS family/GTP/PI3K activates or gives rise to (+) PI-3-4-5-P3; TRPV1
- SRC activates or gives rise to (+) TRPV1
- TRPV1 activates or gives rise to (+) TRPV1
- NGF (dimer)/TRKA/PLCgamma1/TRPV1 is a complex of TRPV1, PLCG1, NGF (dimer)/TRKA
- SHC/Grb2/SOS1/GAB1/PI3K activates or gives rise to (+) PI-3-4-5-P3
- PI-3-4-5-P3 activates or gives rise to (+) AKT1; PDPK1
- PDPK1 activates or gives rise to (+) AKT1
- AKT1 activates or gives rise to (+) GSK3B; FOXO3; BAD
- AKT1 promotes (+) axonogenesis (process)
- AKT1 suppresses (-) neuron apoptosis (process)
- FOXO3a/14-3-3 family is a complex of 14-3-3 family, FOXO3
- STAT5A (dimer) is a complex of SRC, PLCG1, STAT5A
- PI3K/PIKE/GTP is a complex of NGF (dimer)/TRKA, PIKE/GTP, PI3K
- PI3K/PIKE/GTP activates transcription of (+) CCND1
- PIKE/GTP/4.1N is a complex of NGF (dimer)/TRKA, EPB41L1, PI3K/PIKE/GTP
- PI3K is a complex of EPB41L1, PI3K/PIKE/GTP
- Ca2+ inhibits (-) TRPC3
- TRPC3 activates or gives rise to (+) Ca2+

Genes (18): AKT1, BAD, CAMK4, CCND1, CREB1, EGR1, EPB41L1, FOXO3, GAB1, GSK3B, NGF, PDPK1, PLCG1, SOS1, SRC, STAT5A, TRPC3, TRPV1